Pathway figure: Comparison of conventional and proposed arginine biosynthetic pathways
Paper: Acetylornithine Transcarbamylase: a Novel Enzyme in Arginine Biosynthesis. Hiroki Morizono, et al. J Bacteriol. 2006 Apr;188(8):2974-2982. PMC1446984, F1

Caption: Comparison of conventional and proposed arginine biosynthetic pathways. The novel arginine biosynthesis pathway inverts the order of transcarbamylation and deacetylation. N-Acetylornithine is converted to N-acetylcitrulline, which is subsequently deacetylated. The dashed line indicates the ArgJ recycling mechanism seen in many prokaryotes.
